EC 3.1.4.40: CMP-N-acylneuraminate phosphodiesterase (BRENDA)
Reaction: CMP-N-acylneuraminate + H2O = CMP + N-acylneuraminate
Class: Hydrolases > Acting on ester bonds > Phosphoric-diester hydrolases
Synonyms: CMP-N-acylneuraminic acid hydrolase, CMP-sialate hydrolase, CMP-sialic acid hydrolase, CMP-N-acetylneuraminate N-acylneuraminohydrolase, hydrolase, cytidine monophosphosialate, cytidine monophosphate-N-acetylneuraminic acid hydrolase, CMP-N-acetylneuraminate hydrolase, cytidine monophosphosialic hydrolase, phosphodiesterase, cytidine monophosphoacylneuraminate

Protein in Rattus norvegicus: Sprague-Dawley [Corfield 1983a, Corfield 1986, Corfield 1983b]; studied in [Corfield 1985a, Corfield 1985b, Van Dijk 1981, Spik 1979, Kean 1974]; Wistar [Corfield 1987, BRENDA reference 135464, Van Dijk 1983, Van Dijk 1977, Lepers 1990]
Natural substrates and products in Rattus norvegicus: CMP-N-acylneuraminate + H2O -> ? [BRENDA reference 135464, Van Dijk 1983, Van Dijk 1977]; CMP-N-acylneuraminate + H2O => ? [Van Dijk 1981, Kean 1974]
Substrates and products in Rattus norvegicus: CMP-N-acylneuraminate + H2O -> CMP + N-acylneuraminate [BRENDA reference 135464, Van Dijk 1983, Van Dijk 1977]; deoxythymidine-5'-p-nitrophenyl phosphate + H2O -> deoxythymidine + 4-nitrophenol [BRENDA reference 135464]; UDP-galactose + H2O -> UDP + D-galactose [BRENDA reference 135464]; CMP-N-acylneuraminate + H2O => CMP + N-acylneuraminate [Van Dijk 1981, Kean 1974]
Metals and ions in Rattus norvegicus: Ca2+ (restores 20% of initial enzymatic activity when inhibited by EDTA) [Kean 1974]; Mg2+ (restores 8% of initial enzymatic activity when inhibited by EDTA) [Kean 1974]
Activators (+) in Rattus norvegicus: azoxymethane (carcinogen, elevated enzyme activity in tumour cells) [Corfield 1985a, Corfield 1983b]; Alkaline phosphatase (stimulation) [Van Dijk 1981]; UMP (slight stimulation at 0.4-1 mM) [Spik 1979]
Inhibitors (-) in Rattus norvegicus: 1-methyl-1-nitroso-3-nitroguanidine (carcinogen, induces gastric tumors, reduces enzyme activity) [Corfield 1987]; carrageen (reduced activity of the enzyme after 8 h and 3 days after injection, mostly normal by 7 days) [Corfield 1986]; Urate (reduced activity of the enzyme after 8 h and 3 days after injection, mostly normal by 7 days) [Corfield 1986]; SDS [BRENDA reference 135464, Van Dijk 1981]; Trypsin [BRENDA reference 135464]; CMP [Van Dijk 1981]; UMP (inhibition above 1 mM) [Spik 1979]; 2-mercaptoethanol (46% inhibition at 25 mM) [Kean 1974]; 5,5'-dithiobis(2-nitrobenzoic acid) (16.3% inhibition at 25 mM) [Kean 1974]; cAMP (19% inhibition at 0.86 mM) [Kean 1974]; CDP (64% inhibition at 0.86 mM) [Kean 1974]; CMP (37% inhibition at 0.86 mM, 96% inhibition at 3.8 mM) [Kean 1974]; CTP (84% inhibition at 0.86 mM) [Kean 1974]; Cu2+ (38% reduction of enzyme activity at 10 mM) [Kean 1974]; cysteine (80% inhibition at 25 mM) [Kean 1974]; cytidine (6.9% inhibition at 0.86 mM) [Kean 1974]; diphosphate (41% inhibition at 0.86 mM, 82% inhibition at 6.5) [Kean 1974]; dithiothreitol (84% inhibition by 25 mM reduced dithiothreitol, 0% inhibition by 25 mM oxidized dithiotreitol) [Kean 1974]; EDTA (50% inhibition at 0.2 mM) [Kean 1974]; GDPglucose (competitive, 83% inhibition) [Kean 1974]; GDPmannose (competitive, 85% inhibition) [Kean 1974]; glutathione (62% inhibition by 25 mM reduced glutathione, 15% inhibition by 25 mM oxidized glutathione) [Kean 1974]; N-ethylmaleimide (5.8% inhibition at 25 mM) [Kean 1974]; p-chloromercuribenzoate (7.2% inhibition at 25 mM) [Kean 1974]; TDPglucose (competitive, 70% inhibition) [Kean 1974]; UDP (76% inhibition at 0.86 mM) [Kean 1974]; UDP-N-acetylglucosamine (competitive, 58% inhibition) [Kean 1974]; UDPgalactose (31% inhibition at 0.86 mM) [Kean 1974]; UDPgalacturonic acid (competitive, 79% inhibition) [Kean 1974]; UDPglucose (competitive, 70% inhibition) [Kean 1974]; UDPglucuronic acid (competitive, 76% inhibition) [Kean 1974]; UDPmannose (competitive, 61% inhibition) [Kean 1974]; UMP (26% inhibition at 0.86 mM) [Kean 1974]; uridine (7.5% inhibition at 0.86 mM) [Kean 1974]; UTP (83% inhibition at 0.86 mM) [Kean 1974]
Ki in Rattus norvegicus: 0.2 mM for EDTA [Kean 1974]
KM in Rattus norvegicus: 0.4 mM for CMP-N-acylneuraminate [Kean 1974]
Localisation in Rattus norvegicus: plasma membrane [Corfield 1987]; plasma membrane (of liver cells) [BRENDA reference 135464, Van Dijk 1977, Kean 1974]; plasma membrane (activity in subfractions) [Van Dijk 1977, Kean 1974]; plasma membrane (outside of cellular membranes) [Van Dijk 1977]; plasma membrane (sinusoidal and/or lateral surface of hepatocytes) [Van Dijk 1977]; microsome [Kean 1974]; nucleus [Kean 1974]; plasma membrane (Golgi membrane) [Lepers 1990]
Source tissue in Rattus norvegicus: colon [Corfield 1983a, Corfield 1985b, Corfield 1986, Corfield 1983b]; intestinal mucosa [Corfield 1983a, Corfield 1985b, Corfield 1987, Corfield 1983b, Kean 1974]; colon (malignant and non-malignant areas, mucosal cells) [Corfield 1985a]; kidney [Corfield 1985b, Kean 1974]; liver [Corfield 1985b, Corfield 1986, BRENDA reference 135464, Van Dijk 1983, Van Dijk 1981, Van Dijk 1977, Kean 1974, Lepers 1990]; stomach (gastric mucosa) [Corfield 1987]; blood [Kean 1974]; bone [Kean 1974]; brain [Kean 1974]; heart [Kean 1974]; muscle (skeletal) [Kean 1974]; pancreas [Kean 1974]; retina [Kean 1974]; spleen [Kean 1974]
Subunits in Rattus norvegicus: x * 50000-55000, SDS-PAGE [BRENDA reference 135464]
pH optimum in Rattus norvegicus: 9 (in Tris-HCl buffer) [Kean 1974]
Storage in Rattus norvegicus: -20°C, 1 mM Tris-HCl buffer, pH 8, membrane preparations [Van Dijk 1977]; 0-4°C, different sucrose concentrations, for several days, no inactivation [Van Dijk 1977]; -20°C, plasma membranes, 1 year, microsomes, 3 months, no loss of activity [Kean 1974]; 0°C, for several days no loss of activity, by the 25th day 42% of initial activity remains [Kean 1974]; repeated freezing and thawing, no influence of enzyme activity [Kean 1974]
Purification in Rattus norvegicus: partial [BRENDA reference 135464, Van Dijk 1981]

Protein in Bos taurus: calf [Van Dijk 1976, Van Dijk 1974]
Natural substrates and products in Bos taurus: CMP-N-acylneuraminate + H2O -> ? [Van Dijk 1976, Van Dijk 1974]
Substrates and products in Bos taurus: CMP-N-acylneuraminate + H2O -> CMP + N-acylneuraminate [Van Dijk 1976, Van Dijk 1974]
Metals and ions in Bos taurus: Ca2+ (stimulation) [Van Dijk 1976]; divalent cations (required, monovalent metal ions without or little stimulatory effect) [Van Dijk 1976]; Mg2+ (stimulation) [Van Dijk 1976]; Ca2+ [Van Dijk 1974]; Mg2+ [Van Dijk 1974]; Mn2+ (increased activity at higher concentrations) [Van Dijk 1974]
Activators (+) in Bos taurus: Triton X-100 (increase of enzyme activity) [Van Dijk 1976, Van Dijk 1974]
Inhibitors (-) in Bos taurus: 2-mercaptoethanol [Van Dijk 1976]; CMP (40% inhibition at low CMP-N-acylneuraminate substrate concentrations) [Van Dijk 1976]; cytidine (40% inhibition at low CMP-N-acylneuraminate substrate concentrations) [Van Dijk 1976]; EDTA (total loss of activity at 1 mM) [Van Dijk 1976]; Mn2+ (slight inhibition at lower concentrations) [Van Dijk 1976, Van Dijk 1974]; UDP-N-acetylglucosamine [Van Dijk 1976]; UDPgalactose [Van Dijk 1976]; 2-mercaptoethanol (60% inhibition at 5 mM) [Van Dijk 1974]; EDTA [Van Dijk 1974]
KM in Bos taurus: 0.47 mM for CMP-N-acylneuraminate [Van Dijk 1976]; 0.6 mM for CMP-N-acylneuraminate [Van Dijk 1974]
Localisation in Bos taurus: microsome [Van Dijk 1976, Van Dijk 1974]; plasma membrane (activity in subfractions) [Van Dijk 1976]; plasma membrane (of kidney) [Van Dijk 1976]; mitochondrion [Van Dijk 1974]
Source tissue in Bos taurus: kidney (cortex) [Van Dijk 1976, Van Dijk 1974]; kidney (medulla) [Van Dijk 1976]; kidney (papilla) [Van Dijk 1976]; liver [Van Dijk 1974]
pH optimum in Bos taurus: 8.8-9 [Van Dijk 1976, Van Dijk 1974]
Temperature optimum in Bos taurus: 45 °C [Van Dijk 1976, Van Dijk 1974]
Storage in Bos taurus: -20°C, for at least 5 months, no loss of activity [Van Dijk 1976]; 0-4°C, for at several days, no loss of activity [Van Dijk 1976]; repeated freezing and thawing, no influence of enzyme activity [Van Dijk 1976]

Protein in Neisseria meningitidis: studied in [Masson 1985, Masson 1983, Edwards 1994]
Natural substrates and products in Neisseria meningitidis: CMP-N-acylneuraminate + H2O => ? [Masson 1983]; CMP-N-acylneuraminate + H2O -> ? [Edwards 1994]
Substrates and products in Neisseria meningitidis: CMP-N-acylneuraminate + H2O => CMP + N-acylneuraminate [Masson 1983]; CMP-N-acylneuraminate + H2O -> CMP + N-acylneuraminate [Edwards 1994]
Metals and ions in Neisseria meningitidis: Mg2+ (20 mM MgCl2 is optimal for stimulation) [Masson 1983]
Inhibitors (-) in Neisseria meningitidis: CMP (complete inhibition at 0.0453 mM) [Masson 1983]
KM in Neisseria meningitidis: 0.00088 mM for CMP-N-acylneuraminate [Masson 1983]
Localisation in Neisseria meningitidis: plasma membrane (cytoplasmic) [Masson 1983]
pH optimum in Neisseria meningitidis: 7.7 [Masson 1983]
Cloning in Neisseria meningitidis: expression in Escherichia coli [Edwards 1994]

Protein in Homo sapiens: studied in [Renlund 1983, Spik 1979]
Natural substrates and products in Homo sapiens: CMP-N-acylneuraminate + H2O -> ? [Renlund 1983]
Substrates and products in Homo sapiens: CMP-N-acylneuraminate + H2O -> CMP + N-acylneuraminate [Renlund 1983]
Inhibitors (-) in Homo sapiens: 2-mercaptoethanol (complete inhibition) [Renlund 1983]; UMP (inhibition above 0.1 mM) [Spik 1979]
Source tissue in Homo sapiens: fibroblast (from skin of normal individuals and patients with salla disease) [Renlund 1983]; liver (from normal individuals and patients with salla disease) [Renlund 1983]
Names used in Homo sapiens: CMP-N-acetylneuraminate N-acylneuraminohydrolase [Renlund 1983]

Protein in Rattus norvegicus Wistar: Wistar [Corfield 1987, BRENDA reference 135464, Van Dijk 1983, Van Dijk 1977, Lepers 1990]
Natural substrates and products in Rattus norvegicus Wistar: CMP-N-acylneuraminate + H2O -> ? [BRENDA reference 135464, Van Dijk 1983, Van Dijk 1977]
Substrates and products in Rattus norvegicus Wistar: CMP-N-acylneuraminate + H2O -> CMP + N-acylneuraminate [BRENDA reference 135464, Van Dijk 1983, Van Dijk 1977]; deoxythymidine-5'-p-nitrophenyl phosphate + H2O -> deoxythymidine + 4-nitrophenol [BRENDA reference 135464]; UDP-galactose + H2O -> UDP + D-galactose [BRENDA reference 135464]

Protein in Mus musculus: studied in [Lepers 1990]
Localisation in Mus musculus: plasma membrane (Golgi membrane) [Lepers 1990]
Source tissue in Mus musculus: liver [Lepers 1990]

Protein in Rattus norvegicus Sprague-Dawley: Sprague-Dawley [Corfield 1983a, Corfield 1986, Corfield 1983b]; studied in [Corfield 1985b]

Natural substrates and products in Neisseria meningitidis PRM102: CMP-N-acylneuraminate + H2O => ? [Masson 1983]
Substrates and products in Neisseria meningitidis PRM102: CMP-N-acylneuraminate + H2O => CMP + N-acylneuraminate [Masson 1983]

Organism in unnamed organism: Sprague-Dawley [Corfield 1985b]

References:
[Corfield 1983a] Corfield, A.P.; Clamp, J.R.; Wagner, S.A. The metabolism of sialic acids in isolated rat colonic mucosal cells (1983), Biochem. Soc. Trans., 11, 767-768.
[Corfield 1985a] Corfield, A.P.; Rainey, J.B.; Clamp, J.R.; Wagner, S.A. Rat colonic mucosal cell sialic acid metabolism in azoxymethane-induced tumours (1985), Biochim. Biophys. Acta, 840, 264-270.
[Corfield 1985b] Corfield, A.P.; Clamp, J.R.; Wagner, S.A. The metabolism of sialic acids in isolated rat colonic mucosal cells (1985), Biochem. J., 226, 163-174.
[Corfield 1987] Corfield, A.P.; Stewart, I.; Houghton, P.W.J.; Mortensen, N.J.McC.; Williamson, R.C.N.; Clamp, J.R. Changes in enzymes involved in sialic acid and hexosamine metabolism in a gastric cancer model (1987), Biochem. Soc. Trans., 15, 1052.
[Corfield 1986] Corfield, A.P.; Hutton, C.W.; Clamp, J.R.; Dieppe, P.A. Changes in sialic acid metabolism occur in colon and liver during the acute-phase response (1986), Biochem. Soc. Trans., 14, 628-629.
[Masson 1985] Masson, L.; Holbein, B.E. Influence of nutrient limitation and low pH on serogroup B Neisseria meningitidis capsular polysaccharide levels: correlation with virulence for mice (1985), Infect. Immun., 47, 465-471.
[BRENDA reference 135464] BRENDA reference 135464 
[Corfield 1983b] Corfield, A.P.; Rainey, J.B.; Clamp, J.R.; Wagner, S.A. Changes in the activity of the enzymes involved in sialic acid metabolism in isolated rat colonic mucosal cells on administration of azoxymethane (1983), Biochem. Soc. Trans., 11, 766-767.
[Van Dijk 1983] Van Dijk, W.; Lasthuis, A.M.; Trippelvitz, L.A.W.; Muilerman, H.G. Increased glycosylation capacity in regenerating rat liver is paralleled by decreased activities of CMP-N-acetylneuraminate hydrolase and UDP-galactose pyrophosphatase (1983), Biochem. J., 214, 1003-1006.
[Masson 1983] Masson, L.; Holbein, B.E. Physiology of sialic acid capsular polysaccharide synthesis in serogroup B Neisseria meningitidis (1983), J. Bacteriol., 154, 728-736.
[Renlund 1983] Renlund, M.; Chester, M.A.; Lundblad, A.; Parkkinen, J.; Krusius, T. Free N-acetylneuraminic acid in tissues in Salla disease and the enzymes involved in its metabolism (1983), Eur. J. Biochem., 130, 39-45.
[Van Dijk 1981] Van Dijk, W.; Lasthuis, A.M.; Koppen, P.L.; Muilerman, H.G. A universal and rapid spectrophotometric assay of CMP-sialic acid hydrolase and nucleoside-diphosphosugar pyrophosphatase activities and detection in polyacrylamide gels (1981), Anal. Biochem., 117, 346-353.
[Spik 1979] Spik, G.; Six, P.; Bouquelet, S.; Sawicka, T.; Montreuil, J. Degradation of nucleoside diphosphate sugars by human and rat serum. Properties of the serum nucleotide pyrophosphatases (1979), Glycoconjugate Res., 2, 933-936.
[Van Dijk 1977] Van Dijk, W.; Maier, H.; Van den Eijnden, D.H. CMP-N-acetylneuraminic acid hydrolase, an ectoenzyme distributed unevenly over the hepatocyte surface (1977), Biochim. Biophys. Acta, 466, 187-197.
[Van Dijk 1976] Van Dijk, W.; Maier, H.; Van den Eijnden, D.H. Properties and subcellular localization of CMP-N-acetylneuraminic acid hydrolase of calf kidney (1976), Biochim. Biophys. Acta, 444, 816-834.
[Kean 1974] Kean, E.L.; Bighouse, K.J. Cytidine 5-monophosphosialic acid hydrolase. Subcellular location and properties (1974), J. Biol. Chem., 249, 7813-7823.
[Edwards 1994] Edwards, U.; Muller, A.; Hammerschmidt, S.; Gerardy-Schahn, R.; Frosch, M. Molecular analysis of the biosynthesis pathway of the alpha-2,8 polysialic acid capsule by Neisseria meningitidis serogroup B (1994), Mol. Microbiol., 14, 141-149.
[Van Dijk 1974] Van Dijk, W.; Van den Eijnden, D.H. Cytidine 5'-phosphate-N-acetylneuraminic acid hydrolase in calf kidney: properties and subcellular distribution (1974), Biochem. Soc. Trans., 2, 642-645.
[Lepers 1990] Lepers, A.; Shaw, L.; Schneckenburger, P.; Cacan, R.; Verbert, A.; Schauer, R. A study on the regulation of N-glycoloylneuraminic acid biosynthesis and utilization in rat and mouse liver (1990), Eur. J. Biochem., 193, 715-723.